# KRN-633
Type: chemical
Organism: Homo sapiens
Identifier: CID:9549295

Targets:
- KRN-633 (chemical) down-regulates FLT1 by chemical inhibition. Other
- KRN-633 (chemical) down-regulates FLT4 by chemical inhibition. Other
- KRN-633 (chemical) down-regulates KDR by chemical inhibition. Other